IQ domain-containing protein F
KEGG ortholog K24840
Symbol: IQCF

## Genes in model organisms
Homo sapiens (human): IQCF1, IQCF2, IQCF5, IQCF3, IQCF6
Rattus norvegicus (rat): 102550160, Iqcf3, Iqcf1, Iqcf5, Iqcf6
